Pathway figure: Metabolic pathway analysis of variations induced after ABT by IPA
Paper: Metabolomics Approach Based on Multivariate Techniques for Blood Transfusion Reactions. Seul Ji Lee, et al. Sci Rep. 2019;9:1740. PMC6370787, F4
Candidate Homo sapiens genes, from OCR of the figure and alias matching: SLC2A4, SLC2A1, PCSK7

Caption: Metabolic pathway analysis of variations induced after ABT by IPA. (QIAGEN Inc.,https://www.qiagenbioinformatics.com/products/ingenuitypathway-analysis) Up- and downregulated metabolites and those with no change are shown in red, green, and yellow, respectively.
